Ubiquitin E3 ligase (CDC34, NEDD8, BTRC, CUL1, SKP1A, RBX1)

Organism: Homo sapiens

Subunits
F-box/WD repeat-containing protein 1A (BTRC, UniProt Q9Y297). Substrate recognition component of a SCF (SKP1-CUL1-F-box protein) E3 ubiquitin-protein ligase complex which mediates the ubiquitination and subsequent proteasomal degradation of target proteins. Recognizes and binds to phosphorylated target proteins. SCF(BTRC) mediates the ubiquitination of CTNNB1 and participates in Wnt signaling. SCF(BTRC) mediates the ubiquitination of NFKBIA, NFKBIB and NFKBIE; the degradation frees the associated NFKB1 to translocate into the nucleus and to activate transcription. Ubiquitination of NFKBIA occurs at 'Lys-21' and 'Lys-22'. SCF(BTRC) mediates the ubiquitination of phosphorylated NFKB1/nuclear factor NF-kappa-B p105 subunit, ATF4, CDC25A, DLG1, FBXO5, PER1, SMAD3, SMAD4, SNAI1 and probably NFKB2. Has an essential role in the control of the clock-dependent transcription via degradation of phosphorylated PER1 and PER2. May be involved in ubiquitination and subsequent proteasomal degradation through a DBB1-CUL4 E3 ubiquitin-protein ligase. Required for activation of NFKB-mediated transcription by IL1B, MAP3K14, MAP3K1, IKBKB and TNF. Required for proteolytic processing of GLI3.
Cullin-1 (CUL1, UniProt Q13616). Core component of multiple cullin-RING-based SCF (SKP1-CUL1-F-box protein) E3 ubiquitin-protein ligase complexes, which mediate the ubiquitination of proteins involved in cell cycle progression, signal transduction and transcription. In the SCF complex, serves as a rigid scaffold that organizes the SKP1-F-box protein and RBX1 subunits. May contribute to catalysis through positioning of the substrate and the ubiquitin-conjugating enzyme. The E3 ubiquitin-protein ligase activity of the complex is dependent on the neddylation of the cullin subunit and exchange of the substrate recognition component is mediated by TIP120A/CAND1. The functional specificity of the SCF complex depends on the F-box protein as substrate recognition component. SCF(BTRC) and SCF(FBXW11) direct ubiquitination of CTNNB1 and participate in Wnt signaling. SCF(FBXW11) directs ubiquitination of phosphorylated NFKBIA. SCF(BTRC) directs ubiquitination of NFKBIB, NFKBIE, ATF4, SMAD3, SMAD4, CDC25A, FBXO5 and probably NFKB2. SCF(SKP2) directs ubiquitination of phosphorylated CDKN1B/p27kip and is involved in regulation of G1/S transition. SCF(SKP2) directs ubiquitination of ORC1, CDT1, RBL2, ELF4, CDKN1A, RAG2, FOXO1A, and probably MYC and TAL1. SCF(FBXW7) directs ubiquitination of cyclin E, NOTCH1 released notch intracellular domain (NICD), and probably PSEN1. SCF(FBXW2) directs ubiquitination of GCM1. SCF(FBXO32) directs ubiquitination of MYOD1. SCF(FBXO7) directs ubiquitination of BIRC2 and DLGAP5. SCF(FBXO33) directs ubiquitination of YBX1. SCF(FBXO1) directs ubiquitination of BCL6 and DTL but does not seem to direct ubiquitination of TP53. SCF(BTRC) mediates the ubiquitination of NFKBIA at 'Lys-21' and 'Lys-22'; the degradation frees the associated NFKB1-RELA dimer to translocate into the nucleus and to activate transcription. SCF(CCNF) directs ubiquitination of CCP110. SCF(FBXL3) and SCF(FBXL21) direct ubiquitination of CRY1 and CRY2. SCF(FBXO9) direct ubiquitination of TTI1 and TELO2. SCF(FBXO10) directs ubiquitination of BCL2.
NEDD8 (NEDD8, UniProt Q15843). Ubiquitin-like protein which plays an important role in cell cycle control and embryogenesis. Covalent attachment to its substrates requires prior activation by the E1 complex UBE1C-APPBP1 and linkage to the E2 enzyme UBE2M. Attachment of NEDD8 to cullins activates their associated E3 ubiquitin ligase activity, and thus promotes polyubiquitination and proteasomal degradation of cyclins and other regulatory proteins.
E3 ubiquitin-protein ligase RBX1 (RBX1, UniProt P62877), EC 6.3.2.-. E3 ubiquitin ligase component of multiple cullin-RING-based E3 ubiquitin-protein ligase complexes which mediate the ubiquitination and subsequent proteasomal degradation of target proteins, including proteins involved in cell cycle progression, signal transduction, transcription and transcription-coupled nucleotide excision repair. The functional specificity of the E3 ubiquitin-protein ligase complexes depends on the variable substrate recognition components. As a component of the CSA complex promotes the ubiquitination of ERCC6 resulting in proteasomal degradation. Through the RING-type zinc finger, seems to recruit the E2 ubiquitination enzyme, like CDC34, to the complex and brings it into close proximity to the substrate. Probably also stimulates CDC34 autoubiquitination. May be required for histone H3 and histone H4 ubiquitination in response to ultraviolet and for subsequent DNA repair. Promotes the neddylation of CUL1, CUL2, CUL4 and CUL4 via its interaction with UBE2M. Involved in the ubiquitination of KEAP1, ENC1 and KLHL41. In concert with ATF2 and CUL3, promotes degradation of KAT5 thereby attenuating its ability to acetylate and activate ATM.
S-phase kinase-associated protein 1 (SKP1, UniProt P63208). Essential component of the SCF (SKP1-CUL1-F-box protein) ubiquitin ligase complex, which mediates the ubiquitination of proteins involved in cell cycle progression, signal transduction and transcription. In the SCF complex, serves as an adapter that links the F-box protein to CUL1. The functional specificity of the SCF complex depends on the F-box protein as substrate recognition component. SCF(BTRC) and SCF(FBXW11) direct ubiquitination of CTNNB1 and participate in Wnt signaling. SCF(FBXW11) directs ubiquitination of phosphorylated NFKBIA. SCF(BTRC) directs ubiquitination of NFKBIB, NFKBIE, ATF4, SMAD3, SMAD4, CDC25A, FBXO5 and probably NFKB2. SCF(SKP2) directs ubiquitination of phosphorylated CDKN1B/p27kip and is involved in regulation of G1/S transition. SCF(SKP2) directs ubiquitination of ORC1, CDT1, RBL2, ELF4, CDKN1A, RAG2, FOXO1A, and probably MYC and TAL1. SCF(FBXW7) directs ubiquitination of cyclin E, NOTCH1 released notch intracellular domain (NICD), and probably PSEN1. SCF(FBXW2) directs ubiquitination of GCM1. SCF(FBXO32) directs ubiquitination of MYOD1. SCF(FBXO7) directs ubiquitination of BIRC2 and DLGAP5. SCF(FBXO33) directs ubiquitination of YBX1. SCF(FBXO11) directs ubiquitination of BCL6 and DTL but does not seem to direct ubiquitination of TP53. SCF(BTRC) mediates the ubiquitination of NFKBIA at 'Lys-21' and 'Lys-22'; the degradation frees the associated NFKB1-RELA dimer to translocate into the nucleus and to activate transcription. SCF(CCNF) directs ubiquitination of CCP110. SCF(FBXL3) and SCF(FBXL21) direct ubiquitination of CRY1 and CRY2. SCF(FBXO9) direct ubiquitination of TTI1 and TELO2. SCF(FBXO10) direct ubiquitination of BCL2.